Pathway figure: Low Expression of SLC7A11 Confers Drug Resistance and Worse Survival in Ovarian Cancer via Inhibition of Cell Autophagy as a Competing Endogenous RNA
Paper: Low Expression of SLC7A11 Confers Drug Resistance and Worse Survival in Ovarian Cancer via Inhibition of Cell Autophagy as a Competing Endogenous RNA. Yao Ke, et al. Front Oncol. 2021;11:744940. PMC8591223, F10
Automatic matches of the figure's words to Homo sapiens gene names (unchecked): HIF1A, MTOR, UVRAG, ULK1, ULK2, BECN1, EIF2AK4, RB1CC1, NRBF2, STX17, ATG12, ATG5, LAMP2, RAB33B

Caption: The distribution of the eight genes in autophagy pathway (map04140). The eight genes (indicated as orange oval) were the potential targets of SLC7A11 as a ceRNA in 379 ovarian cancers which significantly and positive co-expressed with the SLC7A11, and the three genes (indicated in red) were those co-expressed in 90 drug resistant ovarian cancer tissues.
